3beta-hydroxy-15,16-epoxydolabrene (cpd35479) in ModelSEED biochemistry

formula C20H32O2, charge 0, mass 304.472; SMILES C=C1[C@@H](O)CC[C@H]2[C@]3(C)CC[C@](C)(C4CO4)C[C@H]3CC[C@]12C; InChIKey JPGKQPWEFBWKDM-XVMBTQODSA-N

Synonyms: (2S,4aS,4bR,7S,8aR,10aS)-4b,7,10a-trimethyl-1-methylidene-7-[(2Xi)-oxiran-2-yl]tetradecahydrophenanthren-2-ol; epoxydolabranol

MetaCyc CPD-21267; ChEBI 141820

Formed in:
- O2 + Reduced flavin + 15,16-epoxydolabrene <=> H2O + H+ + Flavin + 3beta-hydroxy-15,16-epoxydolabrene (rxn43681, EC 1.14.14.cd)
- O2 + 15,16-epoxydolabrene + reduced [NADPH--hemoprotein reductase] <=> H2O + H+ + 3beta-hydroxy-15,16-epoxydolabrene + oxidized [NADPH--hemoprotein reductase] (rxn54302)
Consumed in:
- H2O + 3beta-hydroxy-15,16-epoxydolabrene <=> 3beta,15,16-trihydroxydolabrene (rxn43932)